Ortholog: centrosomal protein POC5
KEGG ortholog K16483
Symbol: POC5

## Functional classification
- KEGG Orthology (KO) > Brite Hierarchies > Protein families: genetic information processing > Chromosome and associated proteins
- Chromosome and associated proteins > Eukaryotic type > Centrosome formation proteins > Centriole proteins

## Genes in model organisms
- Homo sapiens (human): POC5
- Mus musculus (house mouse): Poc5
- Rattus norvegicus (rat): Poc5
- Danio rerio (zebrafish): poc5

## References
- Azimzadeh J et al. hPOC5 is a centrin-binding protein required for assembly of full-length centrioles. J Cell Biol 185:101-14 (2009) PMID:19349582
